Organism: Bacillus subtilis 168
Source: SubtiWiki

Genes in order:
1. yydK (BSU_40130): transcriptional regulator (GntR family)
2. yyzN (BSU_40139): unknown

Operon: yydK to yyzN operon
